sucrose biosynthesis I (from photosynthesis) (part 2 of 2)

Organisms with evidence: Arabidopsis thaliana, Malus domestica, Oryza sativa, Spinacia oleracea
Source: PlantCyc 17.0

Steps (part 2 of 2):
4. β-D-fructofuranose 1,6-bisphosphate + H2O => β-D-fructofuranose 6-phosphate + phosphate (EC 3.1.3.11; F16BDEPHOS-RXN)
   enzyme: fructose-1,6-bisphosphatase [Arabidopsis thaliana], encoded by FINS1 (AT1G43670); evidence: PMID 21253566, 10998187, 18811733, 1849642. Note: FINS1 is a fructose-1,6-bisphosphatase based on enzymatic assays performed on Arabidopsis thaliana col protoplasts overexpressing FINS1. Mutation of two conserved serine residues (S126A, S127A) abolishes the enzyme's catalytic activity. Unlike its chloroplastic counterpart cpFBP, FINS1 likely plays a role in sucrose cytosolic metabolism in the light. Therefore, it is not surprising that fins1 mutants have reduced levels of sucrose and have elevated levels of starch during the day. This enzyme, in addition to catalyzing the formation of D-fructose-6-phosphate, appears to play a role in fructose-mediated signaling that is independent of its enzymatic activity. In addition, atcfbp-1 mutants have reduced photosynthetic rates. Although FINS1 is expected to be cytosolic, a GFP-tagged version localizes to the cytoplasm and the nucleus. It is unclear whether its signaling function depends on its nuclear localization. FBPase enzymes typically exist as homotetrameric complexes, but this has not yet been experiementally verified for FINS1. In addition, these enzymes are typically subject to allosteric inhibition by β-D-fructose 2,6-bisphosphate and AMP.
   enzyme: fructose 1,6-bisphosphatase [Arabidopsis thaliana], encoded by HCEF1 (AT3G54050); evidence: PMID 18811733, 1849642, 10581254. Note: Note: The information concerning this enzyme described below was determined using HCEF1 from Arabidopsis thaliana. However, there is no strong evidence that sequence of the HCEF1 protein from Arabidopsis thaliana is notably different from the protein sequence for Arabidopsis thaliana, therefore it seems likely the the proteins will behave in the same manner. HCEF1 is a chloroplastic fructose 1,6-bisphosphatase (FBPase)[PMID 15028209, 16207701, 15448173]. This enzyme likely plays a role in the Calvin-Benson-Bassham cycle in the stroma of the chloroplast [PMID 16207701, 15448173]. Although it is not predicted to have a direct role in cytosolic sucrose formation (which involves the cytosolic FBP), plants with reduced levels of HCEF1 have increased levels of sucrose. They also have net higher photosynthetic rates and higher cyclic electron flow [PMID 20081115, 15448173], in contrast to plants with reduced cytosolic FBP that exhibit a reduction in photosynthesis. FBPase enzymes typically exist as homotetrameric complexes, but this has not yet been experiementally verified for HCEF1. In addition, these enzymes are typically subject to allosteric inhibition by β-D-fructose 2,6-bisphosphate and AMP. Although the cytosolic and chloroplastic versions of this protein are structurally quite similar, the chloroplastic isoforms typically have an extra loop of 20–30 amino acids that contains three cysteines that are required for the disulfide bridge that allows for light-mediated redox-based regulation of this enzyme.
5. β-D-fructofuranose 6-phosphate <=> α-D-glucose 6-phosphate (EC 5.3.1.9; PGLUCISOM-RXN)
   enzyme: glucose-6-phosphate isomerase [Spinacia oleracea], encoded by GPIS; evidence: PMID 9651529. Note: Higher plants have two isoforms of glucose-6-phosphate isomerase, a cytosolic enzyme and a chloroplast enzyme. Both have been purified from spinach. The protein sequences were used to clone the corresponding cDNAs.
   enzyme: phosphoglucose isomerase [Arabidopsis thaliana], encoded by PGI1 (AT4G24620); evidence: PMID 10806248. Note: An Arabidopsis mutant (pgi1-1) with a missense mutation of the PGI1 gene has a reduced plastidic phosphoglucose isomerase (PGI) activity representing only 6.5% of that of the wild-type. The mutant is deficient in starch synthesis.
   enzyme: phosphoglucose isomerase [Musa acuminata], gene not recorded; evidence: PMID 11758906. Note: A protein with phosphoglucose isomerase activity was partially purified from the pulp of peeled banana Musa acuminata fruits. In fact, the purification procedure revealed two pools with the same activity. Those pools were named Pool Sephacryl 1 (PGI1) and Pool Sephacryl 2 (PGI2), and represent protein fraction of higher and lower ionic strength, respectively. PGI1 has an pI value of 5.15. The activities of both pools are relatively similar (in the 700-900 μmol glucose 6-phosphate.h^-1 range) but differ in terms of heat-resistance, with PGI1 being most heat-resistant (70% of original activity remains after 10 min at 56°C).
   enzyme: phosphoglucose isomerase [Musa acuminata], gene not recorded; evidence: PMID 11758906. Note: A protein with phosphoglucose isomerase activity was partially purified from the pulp of peeled banana Musa acuminata fruits. In fact, the purification procedure revealed two pools with the same activity. Those pools were named Pool Sephacryl 1 (PGI1) and Pool Sephacryl 2 (PGI2), and represent protein fraction of higher and lower ionic strength, respectively. PGI2 has an pI value of 6.41. The activities of both pools are relatively similar (in the 700-900 μmol glucose 6-phosphate.h^-1 range) but differ in terms of heat-resistance, with PGI2 being least heat-resistant (30% of original activity remains after 10 min at 56°C).
   enzyme: phosphohexose isomerase [Triticum aestivum], gene not recorded; inhibited by Hg2+, D-gluconate 6-phosphate (competitive), Ni2+, Zn2+, D-ribose 5-phosphate (competitive), D-ribulose 5-phosphate (competitive), Sr2+, Cd2+; evidence: PMID 2341161. Note: An amyloplastic protein with phosphohexose isomerase activity was partially purified from the immature endosperm of wheat (Triticum aestivum) grains collected 26 days after anthesis. The enzyme was purified 133-fold, and its kinetic characteristics were determined. Although the enzyme showed a pH optimum around 8.6, it retained a relatively high activity upto pH 10.0. The enzyme displayed typical hyperbolical kinetics with both β-D-glucose 6-phosphate and β-D-fructofuranose 6-phosphate. pH affected the Km (F6P): whereas the Km (F6P) remained the same at pH 7.0 and 8.6, its value was much higher (390 μM) at pH 9.5. The purified enzyme was stable at 4 C for more than a month and did not lost any activity when incubated at 40 C for 15 min, but lost 50% activity at 55 C. The F6P/G6P ratio was determined as approximately 3:1, suggesting that this enzyme is involved in starch biosynthesis. A number of inhibitors were tested, out of which only D-gluconate 6-phosphate (Ki 180 μM), D-ribose 5-phosphate (Ki 140 μM) and D-ribulose 5-phosphate (Ki 130 μM) were physiologically significant. A number of pentose phosphate pathway intermediates did show inhibitory activity towards the enzyme, which was however not deemed physiologically significant.
[UDP-α-D-glucose biosynthesis]
6. D-glucopyranose 6-phosphate <=> α-D-glucopyranose 1-phosphate (EC 5.4.2.2; PHOSPHOGLUCMUT-RXN)
   enzyme: α-phosphoglucomutase [Solanum tuberosum], gene not recorded; located in plastid; evidence: PMID 10929100. Note: Both cytosolic and plastidic isoforms of phosphoglucomutase are detected in the potato tuber. The cytosolic isoform accounts for about 55% of the total phosphoglucomutase activity, and the plastidic isoform accounts for the remaining 45%. Antisense blocking of the plastidic isoform caused significant reduction of tuber starch accumulation. It indicates that the plastidic phosphoglucomutase is important for amyloplast starch biosynthesis and that glucose-6-phosphate is its major precursor.
   enzyme: phosphoglucomutase [Arabidopsis thaliana], encoded by PGM (AT5G51820)
7. α-D-glucopyranose 1-phosphate + UTP + H+ <=> UDP-α-D-glucose + pyrophosphate (EC 2.7.7.64, 2.7.7.9; GLUC1PURIDYLTRANS-RXN)
   enzyme: UDP-glucose pyrophosphorylase [Cucumis melo], gene not recorded. Note: Rapid galactose metabolism is required in the final stages of maturation of muskmelon (Cucumis melo L.) fruits. The free galactose liberated from the degradation of raffinose family oligosaccharides is first phosphorylated to galactose-1-phosphate. This compound is then converted to UDP-galactose by UDP-galactose pyrophosphorylase in the presence of UTP. The enzyme purified from Cucumis melo (fraction III) was also shown to have UDP-glucose pyrophosphorylase activity (incidentally, another fraction (fraction I) of the same preparation was shown to have UDP-glucose pyrophosphorylase activity but not UDP-galactose pyrophosphorylase activity).
   enzyme: UDP-glucose pyrophosphorylase [Arabidopsis thaliana], encoded by AT3G03250; evidence: PMID 11525517. Note: The expression of UDP-glucose pyrophosphorylase gene in Arabidopsis is upregulated by Pi-deficiency conditions.
   enzyme: UTP:glucose-1-phosphate uridylyltransferase [Arabidopsis thaliana], encoded by AT5G52560; evidence: PMID 16757173, 19509290. Note: USP is a UDP-sugar pyrophosphorylase with a broad substrate specificity [PMID 16757173, 17341835]. Therefore it is likely to participate in several related nucleotide sugar salvage pathways. It may also contribute to the de novo biosynthesis of UDP-GlcA via the UDP-α-D-glucuronate biosynthesis (from myo-inositol) pathway. In one study, it was shown to have a preference for α-D-glucuronate 1-phosphate in the forward direction and UDP-α-D-glucuronate in the reverse direction in vitro. The enzyme also had a strict preference for UTP as a nucleotide donor and required Mn2+ or Mg2+ but did not function with Ca2+. There is some disagreement about whether the enzyme acts on β-L-arabinose 1-phosphate and α-D-xylose 1-phosphate at physiologically relevant levels [PMID 16757173, 17341835]. There was also no direct characterization of the ability of USP to act on α-D-galacturonate 1-phosphate (GalA-1-P), however, if purified recombinant USP is added to a reaction mixture containing the products of GalAK, including GalA-1-P, then UDP-α-D-galacturonate is formed. Expression analysis indicates that USP transcripts are present in Arabidopsis seedlings, rosettes, and inflorescences and UDP-glucuronate pyrophosphorylase activity can also be detected in these organs and tissues although it cannot be conclusively attributed to USP.
   enzyme: glucose-1-phosphate uridylyltransferase [Arabidopsis thaliana], encoded by AT2G35020; evidence: PMID 20557289. Note: UDP-N-acetylglucosamine (UDP-GlcNAc) is an essential precursor for glycoprotein and glycolipid biosynthesis in plants and it can also serve as a regulatory modification on signaling proteins. This enzyme, GlcNAc1pUT2, is capable of synthesizing UDP-N-acetyl-α-D-glucosamine (UDP-GlcNAc) from UTP and N-acetyl-α-D-glucosamine 1-phosphate in vitro. It can also catalyze the reverse reaction using UDP-GlcNAc and the less common 4-epimer, UDP-N-acetyl-D-galactosamine (UDP-GalNAc). In addition, unlike the related protein GlcNAc1pUT1, this enzyme can also act on α-D-glucopyranose 1-phosphate.
   enzyme: UDP-D-glucose pyrophosphorylase [Pisum sativum], encoded by USP; activated by Mn2+, Mg2+; inhibited by pyrophosphate; evidence: PMID 15326166. Note: The Pisum sativum USP gene was shown to encode a UDP-sugar pyrophosphorylase (UTP:monosaccharide 1-phosphate uridylyltransferase). The enzyme appears to have a preference for galactose 1-phosphate and glucose 1-phosphate as substrates, but is also able to utilize several monosaccharides 1-phosphate including glucuronate 1-phosphate, arabinose 1-phosphate or xylose 1-phosphate. Comparatively, N-acetylglucosamine 1-phosphate is a poor substrate while mannose 1-phosphate and L-fucose 1-phosphate do not serve as substrates. The reaction is reversible and has an absolute requirement for divalent cations such as Mg2+ and Mn2+ for activity.
   enzyme: UDP-galactose/glucose pyrophosphorylase [Cucumis melo], encoded by UGGPase. Note: A cDNA clone was isolated from fruits of melon. The cDNA was recombinantly expressed in E.coli, purified and characterized. The cDNA encodes a gene UGGPase. Gene expression studies shows the enzyme to be activie in young fruits tissues. This enzyme can utilize both Glc-1-P and Gal-1-P as substrate to synthesize the respective nucleotide sugars.
8. UDP-α-D-glucose + β-D-fructofuranose 6-phosphate => sucrose 6F-phosphate + UDP + H+ (EC 2.4.1.14; SUCROSE-PHOSPHATE-SYNTHASE-RXN)
   enzyme: sucrose phosphate synthase [Spinacia oleracea], gene not recorded; evidence: PMID 7763376, 12228528, 12223802. Note: The spinach sucrose phosphate synthase is also observed as a 480 kDa protein from Sepharose gel filtration. It was suggested that the native protein may adopt either a dimer or a tetramer form depending on the precise conditions. The spinach sucrose phosphate synthase activity was assayed by expressing in E.coli. The enzyme is regulated by reversible phosphorylation. It is inactivated by ATP-dependent phosphorylation. Some evidence suggests that sucrose phosphate synthase and sucrose phosphate phosphatase form a protein complex.
   enzyme: sucrose-phosphate synthase [Arabidopsis thaliana], encoded by SPSC (AT4G10120)
   enzyme: sucrose-phosphate synthase [Arabidopsis thaliana], encoded by SPSA1 (AT5G20280); located in cytosol
   enzyme: sucrose-phosphate synthase [Malus domestica], gene not recorded; activated by β-D-glucose 6-phosphate (allosteric); inhibited by D-sorbitol 6-phosphate (competitive). Note: An enzyme with sucrose-phosphate synthase (SPS) activity was purified from leaves of mature apple (Malus domestica Borhk. cv Gala) to a final specific activity of 15.3 μmol.mg^-1 protein.h-1. It catalyzes the formation of sucrose-6-phosphate from fructose-6-phosphate (F6P) and UDP-glucose. Glucose-6-phosphate acts as activator for apple SPS: at 2 mM this compound significantly decreases the Km for F6P and increases SPS activity. At higher concentration of G6P however no further stimulation of SPS activity was observed. Pi was shown to have little effect on the enzyme activity which contrasts with SPSs from spinach and maize. Interestingly, D-sorbitol 6-phosphate involved in D-sorbitol biosynthesis I acts a competitive inhibitor of apple SPS (Ki value of 1.83 mM), suggesting in apples sucrose and sorbitol biosyntheses are not independent.
   enzyme: sucrose phosphate synthase [Oryza sativa], gene not recorded; evidence: PMID 9620436. Note: The sucrose phosphate synthase was purified and characterized from rice seedlings.
   follows step 4
9. sucrose 6F-phosphate + H2O => sucrose + phosphate (EC 3.1.3.24; SUCROSE-PHOSPHATASE-RXN)
   enzyme: sucrose-6F-phosphate phosphohydrolase [Oryza sativa], gene not recorded; inhibited by Zn2+, sucrose (competitive); evidence: PMID 11050182. Note: The phosphatase is specific for sucrose-6-phosphate. The enzyme activity is Mg2+ dependent, but at an unusually low Ka of 8-9 uM for Mg2+. The Mg2+ dependency can be partially replaced by Mn2+. The enzyme activity is inhibited by Zn2+. Sucrose is a weak inhibitor with a Ki of 200-240 mM.

Genes (17): GapCp-1, GapCp1, GapCp-2, AT3G26650, GAPC, FINS1, HCEF1, GPIS, PGI1, PGM, AT3G03250, AT5G52560, AT2G35020, USP, UGGPase, SPSC, SPSA1
